# IPP5
Organism: Homo sapiens
Source: Phosphatome, family

Members (8):
- INPP5A, INPP5B, INPP5D, INPP5E, INPP5J, INPP5K, INPPL1, OCRL